P1,P4-Bis(5'-xanthosyl) tetraphosphate
KEGG compound C04392
Also called: XppppX

Properties:
  Formula: C20H26N8O23P4
  Exact mass: 870.0061
  Mol weight: 870.36

Reactions:
  P1,P4-Bis(5'-xanthosyl) tetraphosphate + H2O <=> XTP + Xanthosine 5'-phosphate (R02805, EC 3.6.1.17)

Pathways:
  Purine metabolism (map00230)
  Metabolic pathways (map01100)

Cross-references:
  PubChem: 7032
  ChEBI: 28400
  J-GLOBAL: J2.750.452C
